EC 3.1.11.4: exodeoxyribonuclease (phage SP3-induced)

Other names: DNA 5'-dinucleotidohydrolase; phage SP3 DNase
Class: Hydrolases (EC 3.-.-.-) > Acting on ester bonds (EC 3.1.-.-) > Exodeoxyribonucleases producing 5'-phosphomonoesters (EC 3.1.11.-)
Reaction catalysed:
- Exonucleolytic cleavage in the 5'- to 3'-direction to yield nucleoside 5'-phosphates
Comments:
- Preference for single-stranded DNA.
- Formerly EC 3.1.4.31.
